Compound: Lactaldehyde
KEGG compound C05999
Also called: 2-Hydroxypropionaldehyde; 2-Hydroxypropanal

[Properties]
- Formula: C3H6O2
- Exact mass: 74.0368
- Mol weight: 74.08

[Reactions]
- Lactaldehyde + NAD+ <=> Methylglyoxal + NADH + H+ (R02531, EC 1.1.1.21)
- Propane-1,2-diol + NADP+ <=> Lactaldehyde + NADPH + H+ (R02577, EC 1.1.1.21)

[Cross-references]
- CAS: 598-35-6
- PubChem: 8273
- ChEBI: 18419
- J-GLOBAL: J2.715D
